Automatic matches of the figure's words to Homo sapiens gene names (unchecked): IGF1, MIR196B, RPTOR, MTOR, FOXO1, EIF4EBP2, RICTOR, EIF2S2, EIF4G2, EIF4E, EIF5, EIF3A

Caption: MiRNAs predicted to target mRNAs within the muscle protein synthesis pathways in A. post versus pre in young subjects and B. post versus pre in old subjects. Gene targets included in figure are known regulators of muscle protein synthesis.
Paper: Identification of MicroRNAs Linked to Regulators of Muscle Protein Synthesis and Regeneration in Young and Old Skeletal Muscle. Evelyn Zacharewicz, et al. PLoS One. 2014;9(12):e114009. PMC4252069, F6
Pathway figure: Identification of MicroRNAs Linked to Regulators of Muscle Protein Synthesis and Regeneration in Young and Old Skeletal Muscle
